One subsystem of iSbBS512_1146, a genome-scale metabolic model of Shigella boydii CDC 3083-94: 14 reactions and 20 genes.

- Fumarate + H2O <=> L-Malate in the cytosol. Fumarase (EC 4.2.1.2), encoded by fumA or fumC.
- L-Malate + NAD+ <=> H+ + NADH + Oxaloacetate in the cytosol. Malate dehydrogenase (EC 1.1.1.37, 1.1.1.299), encoded by mdh.
- Acetyl-CoA + H2O + Oxaloacetate => Citrate + CoA + H+ in the cytosol. Citrate synthase (EC 2.3.3.16, 2.3.3.1, 2.3.3.3), encoded by gltA.
- Citrate <=> Cis-Aconitate + H2O in the cytosol. Aconitase (half-reaction A, Citrate hydro-lyase) (EC 4.2.1.3), encoded by acnB.
- Cis-Aconitate + H2O <=> Isocitrate in the cytosol. Aconitase (half-reaction B, Isocitrate hydro-lyase) (EC 4.2.1.3), encoded by acnB.
- Isocitrate + NADP+ <=> 2-Oxoglutarate + CO2 + NADPH in the cytosol. Isocitrate dehydrogenase (NADP) (EC 1.1.1.42), encoded by icd.
- 2-Oxoglutarate + CoA + NAD+ => CO2 + NADH + Succinyl-CoA in the cytosol. 2-Oxogluterate dehydrogenase (EC 1.2.1.52, 2.3.1.61, 1.8.1.4, 1.2.4.2), encoded by lpdA and sucA and sucB.
- ATP + CoA + Succinate <=> ADP + Phosphate + Succinyl-CoA in the cytosol. Succinyl-CoA synthetase (ADP-forming) (EC 6.2.1.5), encoded by sucC and sucD.
- Citrate => Acetate + Oxaloacetate in the cytosol. Citrate lyase (EC 4.1.3.6), encoded by (citF and citE and citD) and citX.
- L-Malate + O2 <=> Hydrogen peroxide + Oxaloacetate in the cytosol. Malate oxidase (EC 1.1.5.4), no gene assigned.
- L-Malate + Ubiquinone-8 => Oxaloacetate + Ubiquinol-8 in the cytosol. Malate dehydrogenase (ubiquinone 8 as acceptor), encoded by mqo.
- L-Malate + Menaquinone 8 => Menaquinol 8 + Oxaloacetate in the cytosol. Malate dehydrogenase (menaquinone 8 as acceptor), encoded by mqo.
- Fumarate + Menaquinol 8 => Menaquinone 8 + Succinate in the cytosol. Fumarate reductase, encoded by frdD and frdC and frdB and frdA.
- 2-Demethylmenaquinol 8 + Fumarate => 2-Demethylmenaquinone 8 + Succinate in the cytosol. Fumarate reductase (EC 1.3.99.1), encoded by frdD and frdC and frdB and frdA.

Genes: acnB, lpdA, sucA, sucB, citF, citE, citD, citX, gltA, fumA, fumC, frdD, frdC, frdB, frdA, icd, mdh, mqo, sucC, sucD

Subsystem: Citric Acid Cycle